Reaction: G13039 + H2O <=> G13040 + Sulfate
KEGG reaction R07817

Equation:
G13039 + H2O <=> G13040 + Sulfate

Compounds:
  H2O (C00001, H2O)
  Sulfate (C00059, H2SO4)

Pathways:
  Glycosaminoglycan degradation (map00531)
  Metabolic pathways (map01100)

Modules:
  Heparan sulfate degradation (M00078)

Enzymes:
  glucuronate-2-sulfatase (EC 3.1.6.18)
